Pathway figure: Activation of HER2/ERK/MKP1 pathway in therapy-resistant breast cancer cells
Paper: Mitochondrial MKP1 is a target for therapy-resistant HER2-positive breast cancer cells. Demet Candas, et al. Cancer Res. ;74(24):7498-7509. PMC4267894, F7

Caption: Activation of HER2/ERK/MKP1 pathway in therapy-resistant breast cancer cells. We have previously reported that radiation therapy induces the expression of HER2 and MKP1 via NF-κB-mediated gene promoter activation in breast cancer cells (, , ). Here we identified that MKP1 mitochondrial relocation is enhanced by radiation to target mitochondrial pJNK. The dephosphorylation and inactivation of JNK leads to the attenuation of the pro-apoptotic signals from JNK, resulting in the inhibition of mitochondria-mediated apoptosis and radioresistant phenotype of breast cancer cells with HER2 status, including the HER2-positive breast cancer stem cells. The mitochondrial MKP1 is thus a potential target for therapy-resistant breast cancer cells, especially for recurrent/metastatic lesions with adaptive resistance to anti-HER2 therapy.
